Transport systems of one family in the Transporter Classification Database (Putative transport proteins).

Uncharacterized protein of 318 aas and 5 TMSs.
  Example: UP of Candidatus Peribacter riflensis
  Protein: ALM09713 - ALM09713.1 hypothetical protein PeribacterA2_0322 - Candidatus Peribacter riflensis - 5 TMS

Uncharacterized protein of 351 aas and 5 TMSs
  Example: UP of Monaibacterium marinum
  Protein: WP_097928188.1 - hypothetical protein - Monaibacterium marinum - 5 TMS

Uncharacterized protein of 290 aas and 5 N-terminal TMSs
  Example: UP of Pseudonocardia acaciae
  Protein: WP_028924087.1 - hypothetical protein - Pseudonocardia acaciae - 5 TMS

Uncharacterized protein of 217 aas and 4 C-terminal TMSs.
  Example: UP of Candidatus Collierbacteria bacterium
  Protein: PIR98733.1 - hypothetical protein COT87_03215 - Candidatus Collierbacteria bacterium CG10_big_fil_rev_8_21_14_0_10_44_9 - 4 TMS

Uncharacterized protein of 210 aas and 4 TMSs.
  Example: UP of Methylocapsa acidiphila
  Protein: WP_051335533.1 - hypothetical protein - Methylocapsa acidiphila - 4 TMS

Uncharacterized protein of 318 aas and 5 N-terminal TMSs.
  Example: UP of Candidatus Ryanbacteria bacterium
  Protein: OGZ48747.1 - hypothetical protein A3C83_00630 - Candidatus Ryanbacteria bacterium RIFCSPHIGHO2_02_FULL_47_25 - 5 TMS

Uncharacterized protein of 343 aas and 5 N-terminal TMSs.
  Example: UP of Nocardiopsis xinjiangensis
  Protein: WP_017608671.1 - hypothetical protein - Nocardiopsis xinjiangensis - 5 TMS

Uncharacterized protein of 414 aas and 5 TMSs.
  Example: UP of a Nocardiopsis sp.
  Protein: WP_053616109.1 - hypothetical protein - Nocardiopsis sp. NRRL B-16309 - 4 TMS

Uncharacterized protein of 646 aas and 13 TMSs in a 12 + 1 (C-terminus) arrangement.
  Example: UP of Leptolinea tardivitalis
  Protein: WP_062422704.1 - hypothetical protein - Leptolinea tardivitalis - 13 TMS

Uncharacterized protein of 593 aas and 13 TMSs.
  Example: UP of Ornithinimicrobium pekingense
  Protein: WP_097186416.1 - hypothetical protein - Ornithinimicrobium pekingense - 13 TMS

Uncharacterized protein of 541 aas and 12 TMSs.
  Example: UP of Thermorudis peleae
  Protein: WP_038039075.1 - hypothetical protein - Thermorudis peleae - 12 TMS

Uncharacterized protein of 295 aas and 6 TMSs.
  Example: UP of Litorilinea aerophila
  Protein: OUC07025 - OUC07025.1 hypothetical protein RY27_17370 - Litorilinea aerophila - 6 TMS

Together, these records describe The Uncharacterized Bacterial Protein-17 (UBP17) Family (TC 9.B.219).